2-Hydroxybiphenyl
KEGG compound C02499
Also called: Orthophenyl phenol; 2-Biphenylol; 2-Phenylphenol

[Properties]
* Formula: C12H10O
* Exact mass: 170.0732
* Mol weight: 170.2072

[Reactions]
* 2-Hydroxybiphenyl + Oxygen + NADH + H+ <=> Biphenyl-2,3-diol + NAD+ + H2O (R03964, EC 1.14.13.44)
* 2'-Hydroxybiphenyl-2-sulfinate + H2O <=> 2-Hydroxybiphenyl + Sulfite (R07311, EC 3.13.1.3)

[Classification]
* Pesticides > Pesticides > Others > Insect repellents

[Comment]
* Same as: D08367

[Cross-references]
* CAS: 90-43-7
* PubChem: 5511
* ChEBI: 17043
* PDB-CCD: CH9[PDBj]
* 3DMET: B00452
* NIKKAJI: J3.555F
